Pathway figure: Olfactory–gustatory cross-modal integration: mechanisms of aroma-induced sweetness enhancement, sensory evaluation methodologies, neuroimaging evidence and advances in influencing factors
Paper: Olfactory–gustatory cross-modal integration: mechanisms of aroma-induced sweetness enhancement, sensory evaluation methodologies, neuroimaging evidence and advances in influencing factors. Yanli Tan, et al. J Adv Res. 2026 Jun;84(NA). PMC13227252, F2

Caption: Olfactory perception pathway
